Phosphrylase kinase
Signalling relations curated in SPIKE. Organism: Homo sapiens.
Phosphorylase kinase is a polymer of 16 subunits, four each of alpha, beta, gamma and delta. The delta subunit is a calmodulin and can be encoded by three different genes

Complex with members: CaM